Nitrovin
KEGG compound C19487
Also called: Difurazone

Properties:
- Formula: C14H12N6O6
- Exact mass: 360.0818
- Mol weight: 360.28

Comment:
- Same as: D02534

Cross-references:
- CAS: 804-36-4
- PubChem: 124490159
- ChEBI: 82516
